Electron transfer flavoprotein reduced (cpd30311) in ModelSEED biochemistry

Formed in:
- FADH2 + Electron transfer flavoprotein oxidized <=> FAD + 3 H+ + Electron transfer flavoprotein reduced (rxn34657)
Consumed in:
- 2 H+ + Ubiquinone-8 + Electron transfer flavoprotein reduced <=> Ubiquinol-8 + Electron transfer flavoprotein oxidized (rxn34658)